EC 1.1.1.286: isocitrate--homoisocitrate dehydrogenase

Other names: homoisocitrate--isocitrate dehydrogenase
Class: Oxidoreductases (EC 1.-.-.-) > Acting on the CH-OH group of donors (EC 1.1.-.-) > With NAD(+) or NADP(+) as acceptor (EC 1.1.1.-)
Reaction catalysed:
- D-threo-isocitrate + NAD(+) = 2-oxoglutarate + CO2 + NADH
- (2R,3S)-homoisocitrate + NAD(+) = 2-oxoadipate + CO2 + NADH
Rhea reactions: (2R,3S)-homoisocitrate + NAD(+) = 2-oxoadipate + CO2 + NADH (RHEA:11900); D-threo-isocitrate + NAD(+) = 2-oxoglutarate + CO2 + NADH (RHEA:23632)
Comments:
- Unlike EC 1.1.1.41 and EC 1.1.1.87, this enzyme, from Pyrococcus horikoshii, can use both isocitrate and homoisocitrate as substrate.
- May play a role in both the lysine and glutamate biosynthesis pathways.
Cofactors recorded on its proteins: Mg(2+) (3), Mn(2+) (1)
Pathways recorded on its proteins:
- Amino-acid biosynthesis; L-lysine biosynthesis via AAA pathway; L-alpha-aminoadipate from 2-oxoglutarate (3)

Swiss-Prot proteins (3 in 3 organisms):
- Pyrococcus horikoshii (strain ATCC 700860 / DSM 12428 / JCM 9974 / NBRC 100139 / OT-3): PH1722 (O59394)
- Thermus thermophilus (strain ATCC 27634 / DSM 579 / HB8): hicd (Q5SIJ1)
- Thermus thermophilus (strain ATCC BAA-163 / DSM 7039 / HB27): hicd (Q72IW9)
